GPR37
Organism: Homo sapiens
Identifier: O15354
Protein name: Prosaposin receptor GPR37

Regulation collected from pathway and interaction resources:
1. PRKN (E3 ubiquitin-protein ligase parkin) inhibits (majority of sources) or activates GPR37 [HINT, HPRD, KEGG, KEGG-MEDICUS, Lit-BM-17, SIGNOR, SPIKE; PMID 11439185, 12150907, 14579121, 12666095, 15194120]
2. SYVN1 (E3 ubiquitin-protein ligase synoviolin) inhibits (majority of sources) or activates GPR37 [BioGRID, HINT, SIGNOR, Wang; PMID 18344614, 15572843, 17059562, 18241051]
3. ADRB2 (Beta-2 adrenergic receptor) acts on GPR37 [Cellinker, HINT, Lit-BM-17; PMID 24561123, 28298427]
4. PSAP (Prosaposin) activates GPR37 [CellChatDB, CellPhoneDB, CellTalkDB, EMBRACE, Fantom5, Guide2Pharma, HPMR, ICELLNET, Ramilowski2015, Reactome, connectomeDB2020, iTALK, scConnect; PMID 2369059423690590, 23690594]
5. ADORA2A (Adenosine receptor A2a) acts on GPR37 [Cellinker; PMID 28298427]
6. HTR4 (5-hydroxytryptamine receptor 4) acts on GPR37 [Cellinker; PMID 28298427]
7. Signalling regulators without a cited paper, each inhibits GPR37: TXN [Wang]
8. E2F4 (Transcription factor E2F4) regulates transcription of GPR37 [HTRIdb; PMID 17531812]
9. FOXP3 (Forkhead box protein P3) regulates transcription of GPR37 [HTRIdb; PMID 20554955]
10. Binding partners, no direction known: PICK1 [LMPID, Lit-BM-17; PMID 24749734]

Intercellular roles and location: adhesion, cell adhesion, cell surface, intracellular, plasma membrane, receptor, transmembrane